carrageenan biosynthesis

Source: MetaCyc pathway diagram

Processes:
1. O2 + μ-carrageenan => 2 sulfate + κ-carrageenose + 2 H+
   catalysed by: μ- carrageenan sulfohydrolase
2. ν-carrageenan => 2 sulfate + ι-carrageenose
   catalysed by: D-galactose-2,6-sulfurylase II; D-galactose-2,6-sulfurylase I

Identifier: PWY-6403
